# DVU2275 regulon

Organism: Desulfovibrio vulgaris Hildenborough
Source: RegPrecise 3
Regulator type: Transcription factor
Size: 4 genes in 1 operons
Method: comparative genomics reconstruction; positions are relative to the first gene's start codon

Regulated operons:
Operon DVU2272-pflA-DVU2270-DVU2269
  Site: AAAGAAAGTTTTTTT at -344 (score 5.8)
  DVU2272: Pyruvate formate-lyase (EC 2.3.1.54)
  pflA (DVU2271): Pyruvate formate-lyase activating enzyme (EC 1.97.1.4)
  DVU2270: hypothetical protein
  DVU2269: hypothetical protein

Biological process: Pyruvate metabolism
Regulator family: Fis
Regulator locus tag: DVU2275
Regulog: DVU2275 - Desulfovibrionales
